L-histidine biosynthesis in Desulfitobacterium hafniense (strain DSM 10664 / DCB-2)

Class: Amino-acid biosynthesis

Sub-pathway: L-histidine from 5-phospho-alpha-D-ribose 1-diphosphate
Step 1 of 9: ATP phosphoribosyltransferase, gene hisG (Dhaf_1491), UniProt B8FP18, EC 2.4.2.17
  1-(5-phospho-beta-D-ribosyl)-ATP + diphosphate = 5-phospho-alpha-D-ribose 1-diphosphate + ATP [RHEA:18473]
  Location: Cytoplasm
  Evidence for the pathway: by sequence model
Step 1 of 9: ATP phosphoribosyltransferase regulatory subunit, gene hisZ (Dhaf_1489), UniProt B8FP16
  Location: Cytoplasm
  Function: Required for the first step of histidine biosynthesis. May allow the feedback regulation of ATP phosphoribosyltransferase activity by histidine.
  Evidence for the pathway: by sequence model
Step 4 of 9: 1-(5-phosphoribosyl)-5-[(5-phosphoribosylamino)methylideneamino] imidazole-4-carboxamide isomerase, gene hisA (Dhaf_1496), UniProt B8FP23, EC 5.3.1.16
  1-(5-phospho-beta-D-ribosyl)-5-[(5-phospho-beta-D-ribosylamino)methylideneamino]imidazole-4-carboxamide = 5-[(5-phospho-1-deoxy-D-ribulos-1-ylimino)methylamino]-1-(5-phospho-beta-D-ribosyl)imidazole-4-carboxamide [RHEA:15469]
  Location: Cytoplasm
  Evidence for the pathway: by sequence model
Step 5 of 9: Imidazole glycerol phosphate synthase subunit HisF, gene hisF (Dhaf_1497), UniProt B8FP24, EC 4.3.2.10
  5-[(5-phospho-1-deoxy-D-ribulos-1-ylimino)methylamino]-1-(5-phospho-beta-D-ribosyl)imidazole-4-carboxamide + L-glutamine = D-erythro-1-(imidazol-4-yl)glycerol 3-phosphate + 5-amino-1-(5-phospho-beta-D-ribosyl)imidazole-4-carboxamide + L-glutamate + H(+) [RHEA:24793]
  Location: Cytoplasm
  Function: IGPS catalyzes the conversion of PRFAR and glutamine to IGP, AICAR and glutamate. The HisF subunit catalyzes the cyclization activity that produces IGP and AICAR from PRFAR using the ammonia provided by the HisH subunit.
  Evidence for the pathway: by sequence model
Step 5 of 9: Imidazole glycerol phosphate synthase subunit HisH, gene hisH (Dhaf_1495), UniProt B8FP22, EC 4.3.2.10, 3.5.1.2
  5-[(5-phospho-1-deoxy-D-ribulos-1-ylimino)methylamino]-1-(5-phospho-beta-D-ribosyl)imidazole-4-carboxamide + L-glutamine = D-erythro-1-(imidazol-4-yl)glycerol 3-phosphate + 5-amino-1-(5-phospho-beta-D-ribosyl)imidazole-4-carboxamide + L-glutamate + H(+) [RHEA:24793]
  L-glutamine + H2O = L-glutamate + NH4(+) [RHEA:15889]
  Location: Cytoplasm
  Evidence for the pathway: by sequence model
Step 7 of 9: Histidinol-phosphate aminotransferase, gene hisC (Dhaf_1493), UniProt B8FP20, EC 2.6.1.9
  L-histidinol phosphate + 2-oxoglutarate = 3-(imidazol-4-yl)-2-oxopropyl phosphate + L-glutamate [RHEA:23744]
  Cofactors: pyridoxal 5'-phosphate
  Evidence for the pathway: by sequence model
